Coumaphos
Chrysemys picta, Comparative Toxicogenomics Database, MeSH D003372

Interactions in context:
- Coumaphos inhibits the reaction [[6-fluorotestosterone co-treated with Norgestrel] binds to and results in increased activity of AR protein] (PMID 33049310)
- Coumaphos binds to and results in increased activity of THRA protein (PMID 33049310)
